Reaction: H2O + 2ABz-Arg-Pro-Gly-Phe-Ser-Pro-Npa-Arg <-> Ser-Pro-Npa-Arg + 2ABz-Arg-Pro-Gly-Phe (SABIO-RK)
MetaNetX Reaction: MNXR172355

Mus musculus: meprin A (EC 3.4.24.18).
  - H2O + 2ABz-Arg-Pro-Gly-Phe-Ser-Pro-Npa-Arg => Ser-Pro-Npa-Arg + 2ABz-Arg-Pro-Gly-Phe; rate law Michaelis-Menten; pH 8.7; kcat 81.2 s^-1, Km(2ABz-Arg-Pro-Gly-Phe-Ser-Pro-Npa-Arg) 0.000366 M, concentration(unknown compound) 1.6e-08 M, kcat/Km(2ABz-Arg-Pro-Gly-Phe-Ser-Pro-Npa-Arg) 2.22e+05 M^-1 s^-1
Also curated for: Mus musculus EC 3.4.24.18 meprin A (PMID 1883833).